MNXR205004: reaction in the MetaNetX namespace

Reaction: hydrogencarbonate (MNXM1094693) [side 1] + sulfochenodeoxycholate (MNXM1560471) [side 2] = hydrogencarbonate (MNXM1094693) [side 2] + sulfochenodeoxycholate (MNXM1560471) [side 1]
Mass and charge balanced. Transport between compartments.
Compounds:
- hydrogencarbonate (MNXM1094693; chebi:17544), CHO3, charge -1, SMILES [H]OC(=O)[O-]
- sulfochenodeoxycholate (MNXM1560471; vmhM:HC02220), C24H38O7S, charge -2, SMILES C[C@H](CCC(=O)[O-])[C@H]1CC[C@H]2C3C(O)C[C@@H]4C[C@H](OS(=O)(=O)[O-])CCC4(C)[C@H]3CCC12C

The same reaction in each source database:
- VMH HC02220t: Bicarbonate [cytosol] + sulfochenodeoxycholate [extracellular] => Bicarbonate [extracellular] + sulfochenodeoxycholate [cytosol]
